# ATP2B2 mutation
KEGG variant 491v1, Homo sapiens
Type: Loss of function
Gene: ATP2B2  ATPase plasma membrane Ca2+ transporting 2

Variations
mutations; OmimVar: 108733

Networks
Calcium signaling (nt06528)

Diseases
Deafness, autosomal dominant (H00604)
Deafness, autosomal recessive (H00605)

References
Smits JJ et al. De novo and inherited loss-of-function variants of ATP2B2 are associated with rapidly progressive hearing impairment. Hum Genet 138:61-72 (2019) doi:10.1007/s00439-018-1965-1
Schultz JM et al. Modification of human hearing loss by plasma-membrane calcium pump PMCA2. N Engl J Med 352:1557-64 (2005) doi:10.1056/NEJMoa043899
